Salmonella-mediated cell death pathway in tumor cells
Salmonella as an Innovative Therapeutic Antitumor Agent. Wen-Wei Chang, et al. Int J Mol Sci. 2014 Aug;15(8):14546-14554. PMC4159867, F2

Salmonella-mediated cell death pathway in tumor cells. The arrow indicates that Salmonella induces signaling pathway. The flat indicates that Salmonella inhibits signaling pathway. Salmonella induces tumor cell death by activating caspase or down-regulating the AKT/mTOR signaling pathway.

Text mining of the figure suggests these Homo sapiens genes: AKT1, AKT2, CASP1, CASP5, CASP10, CASP4, CASP14, CASP8, AKT3, CASP12, MTOR, CASP6, CASP3, CASP9, CASP7, CASP2
